OptFlux repository model AraGEM: Stilbene, coumarine and lignin biosynthesis
Organism: Arabidopsis thaliana
18 reactions and 157 genes.

1. 4-coumarate--CoA ligase 1 / 4-coumaroyl-CoA synthase 1 (4CL1) (R01943_c), EC 6.2.1.12
   ATP_c + 3,4-Dihydroxy-trans-cinnamate + CoA_c => AMP_c + Pyrophosphate_c + Caffeoyl-CoA  (cytosol)
   Genes: AT1G20480 or 4CL1 or ACOS5 or 4CL3 or 4CL5 or 4CL2 or AT4G05160

2. caffeoyl-CoA 3-O-methyltransferase, putative (R01942_c), EC 2.1.1.104
   S-Adenosyl-L-methionine + Caffeoyl-CoA => S-Adenosyl-L-homocysteine + Feruloyl-CoA  (cytosol)
   Genes: AT1G24735 or CCoAOMT1

3. 4-coumarate--CoA ligase 1 / 4-coumaroyl-CoA synthase 1 (4CL1) (R02194_c), EC 6.2.1.12
   ATP_c + Ferulate + CoA_c => AMP_c + Pyrophosphate_c + Feruloyl-CoA  (cytosol)
   Genes: AT1G20480 or 4CL1 or ACOS5 or 4CL3 or 4CL5 or 4CL2 or AT4G05160

4. 4-coumarate--CoA ligase 1 / 4-coumaroyl-CoA synthase 1 (4CL1) (R02221_c), EC 6.2.1.12
   ATP_c + Sinapate + CoA_c => AMP_c + Pyrophosphate_c + Sinapoyl-CoA  (cytosol)
   Genes: AT1G20480 or 4CL1 or ACOS5 or 4CL3 or 4CL5 or 4CL2 or AT4G05160

5. 4-coumarate--CoA ligase 1 / 4-coumaroyl-CoA synthase 1 (4CL1) (R02255_c), EC 6.2.1.12
   ATP_c + trans-Cinnamate + CoA_c => AMP_c + Pyrophosphate_c + Cinnamoyl-CoA  (cytosol)
   Genes: AT1G20480 or 4CL1 or ACOS5 or 4CL3 or 4CL5 or 4CL2 or AT4G05160

6. cinnamyl-alcohol dehydrogenase (CAD) (R02593_c), EC 1.1.1.194
   Coniferyl alcohol_c + NADP+ <=> Coniferyl aldehyde + NADPH + H+_c  (cytosol)

7. trans-cinnamate 4-monooxygenase / cinnamic acid 4-hydroxylase (C4H) (CA4H) / cytochrome P450 73 (CYP73) (CYP73A5) (R02253_c), EC 1.14.13.11
   trans-Cinnamate + Oxygen_c + NADPH + H+_c => 4-Coumarate + NADP+ + H2O_c  (cytosol)
   Genes: C4H

8. 4-coumarate--CoA ligase 1 / 4-coumaroyl-CoA synthase 1 (4CL1) (R01616_c), EC 6.2.1.12
   ATP_c + 4-Coumarate + CoA_c => AMP_c + Pyrophosphate_c + p-Coumaroyl-CoA  (cytosol)
   Genes: AT1G20480 or 4CL1 or ACOS5 or 4CL3 or 4CL5 or 4CL2 or AT4G05160

9. 2,3-biphosphoglycerate-independent phosphoglycerate mutase family protein / phosphoglyceromutase family protein (R02952_c), EC 4.1.1.-
   4-Coumarate => 4-Hydroxystyrene + CO2_c  (cytosol)
   Genes: AT4G09520

10. 2,3-biphosphoglycerate-independent phosphoglycerate mutase family protein / phosphoglyceromutase family protein (R03367_c), EC 4.1.1.-
   3,4-Dihydroxy-trans-cinnamate <=> 3,4-Dihydroxystyrene + CO2_c  (cytosol)
   Genes: AT4G09520

11. glycosyl hydrolase family 3 protein (R04998_c), EC 3.2.1.21
   cis-beta-D-Glucosyl-2-hydroxycinnamate + H2O_c => cis-2-Hydroxycinnamate + D-Glucose  (cytosol)
   Genes: BXL2 or BGLU40 or BGLU15 or BGLU17 or BGLU44 or AT3G47000 or AT3G47050 or BGLU12 or BGLU13

12. peroxidase, putative (R02596_c), EC 1.11.1.7
   Coniferyl alcohol_c => Lignin  (cytosol)
   Genes: RCI3 or PER4 or AT1G14550 or AT1G24110 or AT1G30870 or AT1G34510 or AT1G44970 or AT1G49570 or AT1G68850 or AT1G71695 or AT2G18140 or AT2G18150 or AT2G18980 or AT2G22420 or AT2G24800 or AT2G34060 or AT2G37130 or AT2G38380 or AT2G38390 or AT2G39040 or AT2G41480 or AT2G43480 or AT3G01190 or AT3G03670 or AT3G17070 or AT3G21770 or AT3G28200 or PRXCA or PRXCB or AT3G49960 or Prx37 or AT4G08780 or AT4G11290 or AT4G16270 or AT4G17690 or PRXR1 or AT4G26010 or AT4G30170 or AT4G31760 or AT4G33420 or AT4G36430 or AT4G37520 or AT4G37530 or PRX52 or PA2 or AT5G06730 or AT5G14130 or AT5G15180 or AT5G17820 or AT5G19880 or AT5G19890 or RHS18 or AT5G24070 or AT5G40150 or PER64 or AT5G47000 or AT5G51890 or AT5G58390 or AT5G58400 or AT5G64100 or AT5G64110 or AT5G64120 or AT5G66390 or RHS19

13. cinnamyl-alcohol dehydrogenase (CAD) (R03918_c), EC 1.1.1.195
   Sinapoyl aldehyde + NADPH => Sinapyl alcohol_c + NADP+  (cytosol)
   Genes: ATCAD4 or CAD5

14. peroxidase, putative (R03919_c), EC 1.11.1.7
   Sinapyl alcohol_c => Lignin  (cytosol)
   Genes: RCI3 or PER4 or AT1G14550 or AT1G24110 or AT1G30870 or AT1G34510 or AT1G44970 or AT1G49570 or AT1G68850 or AT1G71695 or AT2G18140 or AT2G18150 or AT2G18980 or AT2G22420 or AT2G24800 or AT2G34060 or AT2G37130 or AT2G38380 or AT2G38390 or AT2G39040 or AT2G41480 or AT2G43480 or AT3G01190 or AT3G03670 or AT3G17070 or AT3G21770 or AT3G28200 or PRXCA or PRXCB or AT3G49960 or Prx37 or AT4G08780 or AT4G11290 or AT4G16270 or AT4G17690 or PRXR1 or AT4G26010 or AT4G30170 or AT4G31760 or AT4G33420 or AT4G36430 or AT4G37520 or AT4G37530 or PRX52 or PA2 or AT5G06730 or AT5G14130 or AT5G15180 or AT5G17820 or AT5G19880 or AT5G19890 or RHS18 or AT5G24070 or AT5G40150 or PER64 or AT5G47000 or AT5G51890 or AT5G58390 or AT5G58400 or AT5G64100 or AT5G64110 or AT5G64120 or AT5G66390 or RHS19

15. cinnamyl-alcohol dehydrogenase, putative (R04004_c), EC 1.1.1.195
   4-Coumaryl alcohol_c + NADP+ <=> 4-Hydroxycinnamyl aldehyde + NADPH  (cytosol)
   Genes: ATCAD4 or CAD5

16. peroxidase, putative (R04007_c), EC 1.11.1.7
   4-Coumaryl alcohol_c => Lignin  (cytosol)
   Genes: RCI3 or PER4 or AT1G14550 or AT1G24110 or AT1G30870 or AT1G34510 or AT1G44970 or AT1G49570 or AT1G68850 or AT1G71695 or AT2G18140 or AT2G18150 or AT2G18980 or AT2G22420 or AT2G24800 or AT2G34060 or AT2G37130 or AT2G38380 or AT2G38390 or AT2G39040 or AT2G41480 or AT2G43480 or AT3G01190 or AT3G03670 or AT3G17070 or AT3G21770 or AT3G28200 or PRXCA or PRXCB or AT3G49960 or Prx37 or AT4G08780 or AT4G11290 or AT4G16270 or AT4G17690 or PRXR1 or AT4G26010 or AT4G30170 or AT4G31760 or AT4G33420 or AT4G36430 or AT4G37520 or AT4G37530 or PRX52 or PA2 or AT5G06730 or AT5G14130 or AT5G15180 or AT5G17820 or AT5G19880 or AT5G19890 or RHS18 or AT5G24070 or AT5G40150 or PER64 or AT5G47000 or AT5G51890 or AT5G58390 or AT5G58400 or AT5G64100 or AT5G64110 or AT5G64120 or AT5G66390 or RHS19

17. cytochrome P450, putative (R04257_c), EC 1.14.-.-
   3,4',5-Trihydroxystilbene => 3,3',4'5-Tetrahydroxystilbene  (cytosol)
   Genes: CYP78A8 or CYP86A4 or CYP77B1 or CYP71A18 or CYP71B28 or CYP71B29 or CYP78A5 or CYP71A12 or CYP71A13 or LYC or CYP90D1 or CYP71B16 or CYP71B17 or CYP71B19 or CYP71B21 or CYP71B22 or CYP71B23 or CYP71B3 or CYP71B24 or CYP71B25 or CYP71B4 or CYP71B26 or CYP71B34 or CYP71B35 or CYP71B36 or PAD3 or BR6OX2 or CYP71B38 or BT2 or CYP76G1 or CYP71B5 or CYP71B30P or CYP71B31 or CYP94D2 or DES-1-LIKE or CYP71A19 or CYP71A20 or CYP705A2 or CYP705A3 or CYP82C4 or FAH1 or ROT3 or CYP81H1 or CYP81D5 or CYP81D4 or CYP81D3 or CYP81D2 or CYP81D8 or CYP81F3 or CYP81F4 or CYP91A2 or CYP84A4 or CYP77A9 or CYP77A4 or CPD or CYP78A7 or CYP86B1 or CYP71A15 or CYP71A14 or CYP71B11 or CYP71B12 or CYP71B13 or CYP71B14 or CYP81D1 or BR6OX1 or CYP71A16 or CYP96A4 or LUT2 or CYP81F2 or CYP71B10 or CYP86A1

18. glutathione S-transferase zeta 1 (GSTZ1) (GST18) (R04686_c), EC 5.2.1.-
   trans-beta-D-Glucosyl-2-hydroxycinnamate => cis-beta-D-Glucosyl-2-hydroxycinnamate  (cytosol)

Genes: AT1G20480, 4CL1, ACOS5, 4CL3, 4CL5, 4CL2, AT4G05160, AT1G24735, CCoAOMT1, C4H, RCI3, PER4, AT1G14550, AT1G24110, AT1G30870, AT1G34510, AT1G44970, AT1G49570, AT1G68850, AT1G71695, AT2G18140, AT2G18150, AT2G18980, AT2G22420, AT2G24800, AT2G34060, AT2G37130, AT2G38380, AT2G38390, AT2G39040, AT2G41480, AT2G43480, AT3G01190, AT3G03670, AT3G17070, AT3G21770, AT3G28200, PRXCA, PRXCB, AT3G49960, Prx37, AT4G08780, AT4G11290, AT4G16270, AT4G17690, PRXR1, AT4G26010, AT4G30170, AT4G31760, AT4G33420, AT4G36430, AT4G37520, AT4G37530, PRX52, PA2, AT5G06730, AT5G14130, AT5G15180, AT5G17820, AT5G19880, AT5G19890, RHS18, AT5G24070, AT5G40150, PER64, AT5G47000, AT5G51890, AT5G58390, AT5G58400, AT5G64100, AT5G64110, AT5G64120, AT5G66390, RHS19, AT4G09520, ATCAD4, CAD5, CYP78A8, CYP86A4, CYP77B1, CYP71A18, CYP71B28, CYP71B29, CYP78A5, CYP71A12, CYP71A13, LYC, CYP90D1, CYP71B16, CYP71B17, CYP71B19, CYP71B21, CYP71B22, CYP71B23, CYP71B3, CYP71B24, CYP71B25, CYP71B4, CYP71B26, CYP71B34, CYP71B35, CYP71B36, PAD3, BR6OX2, CYP71B38, BT2, CYP76G1, CYP71B5, CYP71B30P, CYP71B31, CYP94D2, DES-1-LIKE, CYP71A19, CYP71A20, CYP705A2, CYP705A3, CYP82C4, FAH1, ROT3, CYP81H1, CYP81D5, CYP81D4, CYP81D3, CYP81D2, CYP81D8, CYP81F3, CYP81F4, CYP91A2, CYP84A4, CYP77A9, CYP77A4, CPD, CYP78A7, CYP86B1, CYP71A15, CYP71A14, CYP71B11, CYP71B12, CYP71B13, CYP71B14, CYP81D1, BR6OX1, CYP71A16, CYP96A4, LUT2, CYP81F2, CYP71B10, CYP86A1, BXL2, BGLU40, BGLU15, BGLU17, BGLU44, AT3G47000, AT3G47050, BGLU12, BGLU13